MNXR144473: phosphoglycerate kinase

Reaction: UTP + 4 H(+) + (2R)-3-phosphoglycerate = UDP + Glyceric acid 1,3-biphosphate
Mass and charge balanced.
EC numbers: 2.7.2.3 (phosphoglycerate kinase)

The same reaction in each source database:
- SABIO-RK 8158: Glycerate 3-phosphate + UTP = Glycerate 1,3-bisphosphate + UDP
